Relations of Homo sapiens 2'-deoxyadenosine 5'-monophosphate(2-) in Recon X, through Pathway Commons
Pathway Commons derived these pairs by rule from the database's reactions. Any PMIDs belong to those reactions, and may not test the pair.

2'-deoxyadenosine 5'-monophosphate(2-) is produced from 2'-deoxyadenosine [PMID 227870, 2539852, 2844225, 2845866, 2999129, 6281270 and 5 more]; dADP(3-) [PMID 211388, 2542324, 10215863, 11768308].
2'-deoxyadenosine 5'-monophosphate(2-) is used to produce 2'-deoxyadenosine [PMID 1637327, 2129526, 2344353, 3036115, 8450671, 10364222 and 2 more]; dADP(3-) [PMID 211388, 2542324, 10215863, 11768308, 15630091, 19766732 and 2 more].
2'-deoxyadenosine 5'-monophosphate(2-) reacts with dATP(4-) [PMID 10215863].